Candidate Homo sapiens genes, from OCR of the figure and alias matching: LBP, CD14, MYD88, TLR4, IRAK4, IRAK2, TRAF6

Caption: Schematic overview of the TLR4 signaling pathway. Activation of the TLR4 receptor by lipopolysaccharides triggers downstream NF-κB signaling. NF-κB enters the nucleus, leading to the expression of miR-146a. Mature miR-146a downregulates IRAK1 and TRAF6 levels by targeting their mRNAs and subsequently terminates the TLR4 signaling pathway cascade. TLR, Toll-like receptor; miR, microRNA; TRAF6, TNF receptor-associated factor 6; IRAK1, interleukin IL-1 receptor-associated kinase 1; NF-κB, nuclear factor κB; LPS, lipopolysaccharides; LBP, lipopolysaccharide binding protein; IKK, inhibitor of nuclear factor-κB kinase; IκB, inhibitor of κB; CD14, cluster of differentiation-14 protein; MD-2, myeloid differentiation factor 2.
Paper: Multiple roles of microRNA-146a in immune responses and hepatocellular carcinoma. Huihui Wang, et al. Oncol Lett. 2019 Nov;18(5):5033-5042. PMC6781720, F1
Pathway figure: Schematic overview of the TLR4 signaling pathway
